Curated chemical-gene interactions, Comparative Toxicogenomics Database
Organism: organism not stated

The compound results in decreased activity of protein:
- MAOA (PMID 29844252)

Compound: citronellal (MeSH C108217)
